# A
Organism: Homo sapiens
Source: IntOGen, role

Members (15):
AURKA, CCND2, CCND3, CCNE1, CDK4, CDK6, EGFR, ERBB2, FGFR1, FGFR2, FGFR3, IGF1R, MDM2, MDM4, MET